Pathway figure: Factors influencing the proliferation of keratinocytes in psoriasis
Paper: Factors influencing the proliferation of keratinocytes in psoriasis. Nannan Liang, et al. iScience. 2026 Feb 20;29(2). PMC12907113, F1
Candidate Homo sapiens genes, from OCR of the figure and alias matching: WNT5A, FZD6, IL17RC, TYK2, JAK1, STAT3, MTOR, PDK1, APC, CTNNB1

Caption: The signaling pathway involved in keratinocyte proliferation in psoriasisProinflammatory cytokines such as IL-17A and TNF-α bind to their receptors to activate the PI3K/AKT and NF-κB signaling pathways, affecting CDK and cyclin D1 expression to induce cell proliferation. The IL-22 receptor 1/IL-10 receptor 2 (IL-22R1/IL-10R2) heterodimer activates STAT3 by phosphorylating tyrosine kinase 2 (TYK2) and JAK1 and induces proliferation. Activation of Wnt5a signaling increases the phosphorylation level of GSK3β within this complex, reducing its inhibitory effect on β-catenin. This leads to the translocation of β-catenin into the nucleus, where it regulates downstream targets such as cyclin D1 and c-Myc, thereby modulating keratinocyte proliferation
